MIR624 (Homo sapiens): relations recorded in Comparative Toxicogenomics Database

MIR624 is affected by 17beta-estradiol [PMID 22113133]; Silver [PMID 26551752].